Glutathione metabolism in Corynebacterium striatum
Subsystem of iCstr1197FB23 (BioModels MODEL2304270003), a genome-scale metabolic model of Corynebacterium striatum. It holds 7 reactions and 11 genes.

1. Alanyl aminopeptidase (cys-gly), EC 3.4.11.1, 3.4.11.2, 3.4.11.23, 3.4.13.-, 3.4.13.18
   Cys Gly + H2O → L-Cysteine + Glycine  (default)
   Genes: I6J27_07165 or I6J27_08975 or I6J27_05935 or (I6J27_00230 and I6J27_01265)

2. Phosphogluconate dehydrogenase, EC 1.1.1.351, 1.1.1.44
   6-Phospho-D-gluconate + NADP+ → CO2 + NADPH + D-Ribulose 5-phosphate  (default)
   Genes: I6J27_09420

3. Glutathione hydralase (periplasmic), EC 3.4.19.13
   Reduced glutathione + H2O → Cys Gly + L-Glutamate  (default)

4. Isocitrate dehydrogenase (NADP), EC 1.1.1.42
   Isocitrate + NADP+ ⇌ 2-Oxoglutarate + CO2 + NADPH  (default)
   Genes: I6J27_13485 or I6J27_13450

5. Ornithine Decarboxylase, EC 4.1.1.17
   H+ + L-Ornithine → CO2 + Putrescine  (default)
   Genes: I6J27_00620

6. Glutathione oxidoreductase, EC 1.8.1.7
   Oxidized glutathione + H+ + NADPH ⇌ 2 Reduced glutathione + NADP+  (default)
   Genes: I6J27_07950

7. Glutathione peridoxase, EC 1.11.1.9
   2 Reduced glutathione + Hydrogen peroxide → Oxidized glutathione + 2 H2O  (default)
   Genes: I6J27_08335

Genes: I6J27_07165, I6J27_08975, I6J27_05935, I6J27_00230, I6J27_01265, I6J27_09420, I6J27_07950, I6J27_08335, I6J27_13485, I6J27_13450, I6J27_00620